Curated chemical-gene interactions, Comparative Toxicogenomics Database
Organism: Danio rerio

Interactions in context:
- the compound inhibits the reaction [O,O-diethyl O-3,5,6-trichloro-2-pyridyl phosphate results in increased expression of HSPB11 mRNA] (PMID 27655295)
- the compound inhibits the reaction [O,O-diethyl O-3,5,6-trichloro-2-pyridyl phosphate results in increased expression of IL12A mRNA] (PMID 27655295)
- the compound inhibits the reaction [O,O-diethyl O-3,5,6-trichloro-2-pyridyl phosphate results in increased expression of PTH1A mRNA] (PMID 27655295)

Effects on cell and tissue processes:
- the compound inhibits the reaction [O,O-diethyl O-3,5,6-trichloro-2-pyridyl phosphate results in increased head development], in Head (PMID 27655295)

Compound: Memantine (MeSH D008559)
